SynGO synapse annotation of Atg5
Organism: Rattus norvegicus
Type: Gene Ontology causal activity model
Rationale: Figs S7 A,C,E show colocalization of Atg5 and the presynaptic marker Bsn under normal conditions or after induction of autophagy.. Experimental description: "Primary rat hippocampal neurons were prepared using a modified Banker culture protocol as described previously", e3 Neuron 93, 897-913.e1-e7, February 22, 2017 rabbit polyclonal anti-Atg5 from Novus Biologicals; Cat# NB110-53818, RRID: AB_828587 rabbit polyclonal anti-Atg5 from MBL; Cat# PM050Y
Gene products: Atg5

Annotated activities:
1. activity of Atg5 [cell-based assay, confocal microscopy, immunodetection assay, wide-field fluorescence microscopy: PMID 28231469]
   occurs in: synapse (part of glutamatergic synapse (part of hippocampal formation)) [PMID 28231469]